Caption: See text for details.
Paper: XIAP mono-ubiquitylates Groucho/TLE to promote canonical Wnt signaling. Alison J. Hanson, et al. Mol Cell. ;45(5):619-628. PMC3299836, Figure 7
Pathway figure: XIAP mono-ubiquitylates Groucho/TLE to promote canonical Wnt signaling
